MNXR197210: Kdo2-lipid A phosphotransferase

Reaction: di-trans,octa-cis-undecaprenyl diphosphate (MNXM1364683) + lipid A-core oligosaccharide (E. coli K-12 core type) (MNXM1372373) = lipid A-core 1-diphosphate (MNXM1370945) + di-trans,octa-cis-undecaprenyl phosphate (MNXM1372532)
Mass and charge balanced.
Compounds:
- di-trans,octa-cis-undecaprenyl diphosphate (MNXM1364683; chebi:58405), C55H89O7P2, charge -3, SMILES CC(C)=CCC/C(C)=C/CC/C(C)=C/CC/C(C)=C\CC/C(C)=C\CC/C(C)=C\CC/C(C)=C\CC/C(C)=C\CC/C(C)=C\CC/C(C)=C\CC/C(C)=C\COP(=O)([O-])OP(=O)([O-])[O-]
- lipid A-core oligosaccharide (E. coli K-12 core type) (MNXM1372373; metacycM:CPD-21359), C162H282N2O89P4, charge -10, SMILES CCCCCCCCCCCCCC(=O)O[C@H](CCCCCCCCCCC)CC(=O)O[C@@H]1[C@@H](NC(=O)C[C@@H](CCCCCCCCCCC)OC(=O)CCCCCCCCCCC)[C@H](OC[C@H]2O[C@H](OP(=O)([O-])[O-])[C@H](NC(=O)C[C@H](O)CCCCCCCCCCC)[C@@H](OC(=O)C[C@H](O)CCCCCCCCCCC)[C@@H]2O)O[C@H](CO[C@]2(C(=O)[O-])C[C@@H](O[C@]3(C(=O)[O-])C[C@@H](O)[C@@H](O)[C@@H]([C@H](O)CO)O3)[C@@H](O[C@H]3O[C@H]([C@@H](O)CO)[C@@H](OP(=O)([O-])[O-])[C@H](O[C@H]4O[C@H]([C@H](O)CO[C@H]5O[C@H]([C@@H](O)CO)[C@@H](O)[C@H](O)[C@@H]5O)[C@@H](OP(=O)([O-])[O-])[C@H](O[C@H]5O[C@H](CO[C@H]6O[C@H](CO)[C@H](O)[C@H](O)[C@H]6O)[C@@H](O)[C@H](O[C@H]6O[C@H](CO)[C@@H](O)[C@H](O)[C@H]6O[C@H]6O[C@H](CO[C@H]7O[C@H]([C@@H](O)CO)[C@@H](O)[C@H](O)[C@@H]7O)[C@@H](O)[C@H](O)[C@H]6O)[C@H]5O)[C@@H]4O)[C@@H]3O)[C@@H]([C@H](O)CO)O2)[C@H]1OP(=O)([O-])[O-]
- lipid A-core 1-diphosphate (MNXM1370945; metacycM:CPD0-1151), C162H282N2O92P5, charge -11, SMILES CCCCCCCCCCCCCC(=O)O[C@H](CCCCCCCCCCC)CC(=O)O[C@@H]1[C@@H](NC(=O)C[C@@H](CCCCCCCCCCC)OC(=O)CCCCCCCCCCC)[C@H](OC[C@H]2O[C@H](OP(=O)([O-])OP(=O)([O-])[O-])[C@H](NC(=O)C[C@H](O)CCCCCCCCCCC)[C@@H](OC(=O)C[C@H](O)CCCCCCCCCCC)[C@@H]2O)O[C@H](CO[C@]2(C(=O)[O-])C[C@@H](O[C@]3(C(=O)[O-])C[C@@H](O)[C@@H](O)[C@@H]([C@H](O)CO)O3)[C@@H](O[C@H]3O[C@H]([C@@H](O)CO)[C@@H](OP(=O)([O-])[O-])[C@H](O[C@H]4O[C@H]([C@H](O)CO[C@H]5O[C@H]([C@@H](O)CO)[C@@H](O)[C@H](O)[C@@H]5O)[C@@H](OP(=O)([O-])[O-])[C@H](O[C@H]5O[C@H](CO[C@H]6O[C@H](CO)[C@H](O)[C@H](O)[C@H]6O)[C@@H](O)[C@H](O[C@H]6O[C@H](CO)[C@@H](O)[C@H](O)[C@H]6O[C@H]6O[C@H](CO[C@H]7O[C@H]([C@@H](O)CO)[C@@H](O)[C@H](O)[C@@H]7O)[C@@H](O)[C@H](O)[C@H]6O)[C@H]5O)[C@@H]4O)[C@@H]3O)[C@@H]([C@H](O)CO)O2)[C@H]1OP(=O)([O-])[O-]
- di-trans,octa-cis-undecaprenyl phosphate (MNXM1372532; chebi:60392), C55H89O4P, charge -2, SMILES CC(C)=CCC/C(C)=C/CC/C(C)=C/CC/C(C)=C\CC/C(C)=C\CC/C(C)=C\CC/C(C)=C\CC/C(C)=C\CC/C(C)=C\CC/C(C)=C\CC/C(C)=C\COP(=O)([O-])[O-]
EC numbers: 2.7.4.29 (Kdo2-lipid A phosphotransferase)

The same reaction in each source database:
- MetaCyc RXN0-5383: lipid A-core oligosaccharide (E. coli K-12 core type) + di-trans,octa-cis-undecaprenyl diphosphate => lipid A-core 1-diphosphate + di-trans,octa-cis-undecaprenyl phosphate
